DLC1: innate immunity interactions
Curated in InnateDB. Organism: Homo sapiens.

- CAV1 interacts with DLC1 (physical association). affinity chromatography technology, PMID 16951145; anti bait coimmunoprecipitation, epithelial cell, breast adenocarcinoma cell line, PMID 28130753